Pathway figure: Scheme of proposed relationship between chronic stress, protective capacities, proteolytic editing machinery and age-related disease
Paper: Common Cell Biologic and Biochemical Changes in Aging and Age-Related Diseases of the Eye: Toward New Therapeutic Approaches to Age-Related Ocular Diseases. Elizabeth A. Whitcomb, et al. Invest Ophthalmol Vis Sci. 2013 Dec;54(14):ORSF31-ORSF36. PMC3864376, F1
Text mining of the figure suggests these Homo sapiens genes: TNFSF14

Caption: Scheme of proposed relationship between chronic stress, protective capacities, proteolytic editing machinery and age-related disease. When young, proteins are intact and cell and tissue functions are retained. Upon exposure to various stresses (red) including consuming higher glycemic index diets the proteins are damaged and become dysfunctional and cytotoxic. Adequate levels of antioxidants and antioxidant enzymes (yellow) ameliorate these stresses (dashed lines) and preserve proteolytic function. If sufficient proteolytic capacity exists, damaged proteins can be removed and function retained (upper right). If, however, the proteolytic machines (ubiquitin proteolytic pathway and autophagic lysosomal pathways) are rendered insufficient, proteins will aggregate and cytotoxicity will ensue, resulting in compromised tissue function, including cataracts, AMD, and glaucoma (lower right).
